Organism: Homo sapiens

Receptors in cell-cell communication lists:
EGFR (Epidermal growth factor receptor): listed by Baccin 2019 (via LIANA), CellTalkDB, Cellinker (via LIANA), ConnectomeDB2025, EMBRACE (via LIANA), ICELLNET v2, LIANA consensus, LRdb, NicheNet v2, OmniPath ligrecextra, Ramilowski 2015, connectomeDB2020, iTALK; Growth factor: EGFR family; secreted ligand; literature supported; PMID 21368222, 33916984, 30333494
NRSN1 (Neurensin-1): listed by Baccin 2019 (via LIANA), CellTalkDB, Cellinker (via LIANA), EMBRACE (via LIANA), LIANA consensus, LRdb, NicheNet v2, OmniPath ligrecextra, Ramilowski 2015, iTALK; literature supported; PMID 1870127

Ligand: SPINK1
Protein name: Serine protease inhibitor Kazal-type 1